Proposed working hypothesis
Counter-Regulation of Opioid Analgesia by Glial-Derived Bioactive Sphingolipids. Carolina Muscoli, et al. J Neurosci. 2010 Nov 17;30(46):15400-15408. PMC3000610, F6

Proposed working hypothesis. Chronic administration of morphine activates the ceramide metabolic pathway, resulting in increased formation of S1P in glial cells during activation of sphingosine kinase (SphK) 1 and/or 2. After its extracellular release, S1P binds S1P receptors (which remain to be identified) on glial cells, initiating a series of events culminating in enhanced production of proinflammatory cytokines and PN-mediated nitration of glutamate transporters (GTs) and GS. Activation of glial TLR4 may provide a link between chronic administration of morphine and activation of the ceramide metabolic pathway in the development of morphine-induced hyperalgesia and antinociceptive tolerance.

Candidate Homo sapiens genes, from OCR of the figure and alias matching: TLR4, SKI, SPHK2, SPHK1, GTS
Candidate Mus musculus genes, from OCR of the figure and alias matching: Tlr4, Ski, Sphk2, Sphk1, gs, Gs
